Organism: Escherichia coli K-12 MG1655
EC: 2.1.1.177
Location: Cytoplasm (Potential)
General function: Involved in protein homodimerization activity
Specific function: Specifically methylates the pseudouridine at position 1915 (m3Psi1915) in 23S rRNA. Specific for fully assembled 70S ribosomes

Metabolites:
S-Adenosylhomocysteine

Gene Ontology:
Component: cell part; cytoplasm; intracellular part
Function: catalytic activity; methyltransferase activity; transferase activity; transferase activity, transferring one-carbon groups
Process: cellular macromolecule metabolic process; macromolecule metabolic process; metabolic process; ncRNA metabolic process; RNA metabolic process; rRNA metabolic process; rRNA methylation; rRNA modification; rRNA processing

References:
PMID 3533535, PMID 9278503, PMID 18755836, PMID 16738553, PMID 8905232, PMID 18755835

Protein: Ribosomal RNA large subunit methyltransferase H (rlmH, b0636, UniProt P0A8I8); also called 23S rRNA m3Psi1915 methyltransferase, rRNA (pseudouridine-N3-)-methyltransferase rlmH